iUMNK88_1353: Glyoxylate Metabolism
Organism: Escherichia coli UMNK88
4 reactions and 4 genes.

1. Glyoxalate carboligase, EC 4.1.1.47
   2 Glyoxylate + H+ => 2-Hydroxy-3-oxopropanoate + CO2  (cytosol)
   Genes: gcl
   Rhea 10138, 10139; KEGG R00013; MetaNetX MNXR100303

2. Glycerate kinase, EC 2.7.1.31
   ATP + (R)-Glycerate => 3-Phospho-D-glycerate + ADP + H+  (cytosol)
   Genes: UMNK88_564
   Rhea 23518, 23519; KEGG R01514; MetaNetX MNXR100328

3. Glycolate dehydrogenase (NAD), EC 1.1.1.79, 1.1.1.26, 1.1.1.29
   Glyoxylate + H+ + NADH => Glycolate + NAD+  (cytosol)
   Genes: UMNK88_4336 or UMNK88_1296
   Rhea 18231, 18230; KEGG R00717; MetaNetX MNXR100331

4. Glycolate dehydrogenase (NADP), EC 1.1.1.79
   Glyoxylate + H+ + NADPH => Glycolate + NADP+  (cytosol)
   Genes: UMNK88_1296 or UMNK88_4336
   Rhea 10995, 10994; KEGG R00465; MetaNetX MNXR100332